GTPase HflX (hflX, b4173, UniProt P25519)

Organism: Escherichia coli K-12 MG1655
General function: response to heat
Specific function: GTPase that associates with the 50S ribosomal subunit and may have a role during protein synthesis or ribosome biogenesis. In vitro, also exhibits ATPase activity.

Gene Ontology:
Function: ATP binding; cytoplasm; GTP binding; GTPase activity; magnesium ion binding; response to heat; ribosome binding; rRNA binding